Relations of Homo sapiens STAM2 in PhosphoSitePlus, through Pathway Commons

STAM2 has its phosphorylation controlled by FYN [PMID 15144186, 15570572, 15592455, 15951569, 16946300, 17016520 and 24 more].